Pathway figure: Inflammation-derived oxidative stress leads to a vicious cycle inside the damaged neurons and causes neuronal death
Paper: Critical role of the Mac1/NOX2 pathway in mediating reactive microgliosis-generated chronic neuroinflammation and progressive neurodegeneration. Shih-Heng Chen, et al. Curr Opin Pharmacol. ;26:54-60. PMC4716876, F2

Caption: Inflammation-derived oxidative stress leads to a vicious cycle inside the damaged neurons and causes neuronal death. Sustained release of neurotoxic factors from activated microglia continually bombards neurons and increases neuronal oxidative stress during chronic neuroinflammation. The oxidative stress causes mitochondria dysfunction, which could upregulate the expression of neuronal NOX, produce more ROS and lead to progressive neurodegeneration.
